Simvastatin
Mesocricetus auratus, Comparative Toxicogenomics Database, MeSH D019821

Simvastatin results in increased expression of mRNA:
- APOA1 (PMID 12048122)
- HMGCR (PMID 9763219)

Interactions in context:
- Simvastatin results in increased expression of and results in increased secretion of APOA1 protein (PMID 12048122)
